SLC27A5 (Homo sapiens): relations recorded in PathBank
The pairs below are inferred automatically from reactions and complexes. Any citations are for those, not for the pair itself.

SLC27A5 catalyses a step that precedes the step catalysed by ACLY; GALK1; GCK; MAT2A; MAT2B; QARS1.